mirlet7e (ZFIN:ZDB-MIRNAG-050103-4)
GO-CAM causal activity model. Organism: Danio rerio.

Annotated activities:
- dre-let-7e acts causally upstream of or within miRNA-mediated post-transcriptional gene silencing [author statement without traceable support: PMID 11679670]
- dre-let-7e has no recorded molecular function [no data found: GO_REF:0000015]
Other statements:
- dre-let-7e has no recorded location [no data found: GO_REF:0000015]